bisphenol A (part 19 of 39)
Homo sapiens, Comparative Toxicogenomics Database, MeSH C006780

- [INS protein co-treated with Dexamethasone co-treated with 1-Methyl-3-isobutylxanthine co-treated with Indomethacin co-treated with bisphenol A] results in decreased expression of OSBPL6 mRNA (PMID 28628672)
- [INS protein co-treated with Dexamethasone co-treated with 1-Methyl-3-isobutylxanthine co-treated with Indomethacin co-treated with bisphenol A] results in decreased expression of OSGEP mRNA (PMID 28628672)
- [INS protein co-treated with Dexamethasone co-treated with 1-Methyl-3-isobutylxanthine co-treated with Indomethacin co-treated with bisphenol A] results in decreased expression of OXCT1 mRNA (PMID 28628672)
- [INS protein co-treated with Dexamethasone co-treated with 1-Methyl-3-isobutylxanthine co-treated with Indomethacin co-treated with bisphenol A] results in decreased expression of P2RX2 mRNA (PMID 28628672)
- [INS protein co-treated with Dexamethasone co-treated with 1-Methyl-3-isobutylxanthine co-treated with Indomethacin co-treated with bisphenol A] results in decreased expression of PABPC1 mRNA (PMID 28628672)
- [INS protein co-treated with Dexamethasone co-treated with 1-Methyl-3-isobutylxanthine co-treated with Indomethacin co-treated with bisphenol A] results in decreased expression of PABPC3 mRNA (PMID 28628672)
- [INS protein co-treated with Dexamethasone co-treated with 1-Methyl-3-isobutylxanthine co-treated with Indomethacin co-treated with bisphenol A] results in decreased expression of PAICS mRNA (PMID 28628672)
- [INS protein co-treated with Dexamethasone co-treated with 1-Methyl-3-isobutylxanthine co-treated with Indomethacin co-treated with bisphenol A] results in decreased expression of PAK1IP1 mRNA (PMID 28628672)
- [INS protein co-treated with Dexamethasone co-treated with 1-Methyl-3-isobutylxanthine co-treated with Indomethacin co-treated with bisphenol A] results in decreased expression of PCDHGA12 mRNA (PMID 28628672)
- [INS protein co-treated with Dexamethasone co-treated with 1-Methyl-3-isobutylxanthine co-treated with Indomethacin co-treated with bisphenol A] results in decreased expression of PCDHGA2 mRNA (PMID 28628672)
- [INS protein co-treated with Dexamethasone co-treated with 1-Methyl-3-isobutylxanthine co-treated with Indomethacin co-treated with bisphenol A] results in decreased expression of PCLAF mRNA (PMID 28628672)
- [INS protein co-treated with Dexamethasone co-treated with 1-Methyl-3-isobutylxanthine co-treated with Indomethacin co-treated with bisphenol A] results in decreased expression of PDK1 mRNA (PMID 28628672)
- [INS protein co-treated with Dexamethasone co-treated with 1-Methyl-3-isobutylxanthine co-treated with Indomethacin co-treated with bisphenol A] results in decreased expression of PDXDC2P mRNA (PMID 28628672)
- [INS protein co-treated with Dexamethasone co-treated with 1-Methyl-3-isobutylxanthine co-treated with Indomethacin co-treated with bisphenol A] results in decreased expression of PDXK mRNA (PMID 28628672)
- [INS protein co-treated with Dexamethasone co-treated with 1-Methyl-3-isobutylxanthine co-treated with Indomethacin co-treated with bisphenol A] results in decreased expression of PES1 mRNA (PMID 28628672)
- [INS protein co-treated with Dexamethasone co-treated with 1-Methyl-3-isobutylxanthine co-treated with Indomethacin co-treated with bisphenol A] results in decreased expression of PFKP mRNA (PMID 28628672)
- [INS protein co-treated with Dexamethasone co-treated with 1-Methyl-3-isobutylxanthine co-treated with Indomethacin co-treated with bisphenol A] results in decreased expression of PFN1 mRNA (PMID 28628672)
- [INS protein co-treated with Dexamethasone co-treated with 1-Methyl-3-isobutylxanthine co-treated with Indomethacin co-treated with bisphenol A] results in decreased expression of PFN1P2 mRNA (PMID 28628672)
- [INS protein co-treated with Dexamethasone co-treated with 1-Methyl-3-isobutylxanthine co-treated with Indomethacin co-treated with bisphenol A] results in decreased expression of PGGHG mRNA (PMID 28628672)
- [INS protein co-treated with Dexamethasone co-treated with 1-Methyl-3-isobutylxanthine co-treated with Indomethacin co-treated with bisphenol A] results in decreased expression of PHF20L1 mRNA (PMID 28628672)
- [INS protein co-treated with Dexamethasone co-treated with 1-Methyl-3-isobutylxanthine co-treated with Indomethacin co-treated with bisphenol A] results in decreased expression of PHLDA2 mRNA (PMID 28628672)
- [INS protein co-treated with Dexamethasone co-treated with 1-Methyl-3-isobutylxanthine co-treated with Indomethacin co-treated with bisphenol A] results in decreased expression of PI4KA mRNA (PMID 28628672)
- [INS protein co-treated with Dexamethasone co-treated with 1-Methyl-3-isobutylxanthine co-treated with Indomethacin co-treated with bisphenol A] results in decreased expression of PI4KB mRNA (PMID 28628672)
- [INS protein co-treated with Dexamethasone co-treated with 1-Methyl-3-isobutylxanthine co-treated with Indomethacin co-treated with bisphenol A] results in decreased expression of PKD1L2 mRNA (PMID 28628672)
- [INS protein co-treated with Dexamethasone co-treated with 1-Methyl-3-isobutylxanthine co-treated with Indomethacin co-treated with bisphenol A] results in decreased expression of PKM mRNA (PMID 28628672)
- [INS protein co-treated with Dexamethasone co-treated with 1-Methyl-3-isobutylxanthine co-treated with Indomethacin co-treated with bisphenol A] results in decreased expression of PLCB1 mRNA (PMID 28628672)
- [INS protein co-treated with Dexamethasone co-treated with 1-Methyl-3-isobutylxanthine co-treated with Indomethacin co-treated with bisphenol A] results in decreased expression of PLCH2 mRNA (PMID 28628672)
- [INS protein co-treated with Dexamethasone co-treated with 1-Methyl-3-isobutylxanthine co-treated with Indomethacin co-treated with bisphenol A] results in decreased expression of PLEC mRNA (PMID 28628672)
- [INS protein co-treated with Dexamethasone co-treated with 1-Methyl-3-isobutylxanthine co-treated with Indomethacin co-treated with bisphenol A] results in decreased expression of PLEKHA1 mRNA (PMID 28628672)
- [INS protein co-treated with Dexamethasone co-treated with 1-Methyl-3-isobutylxanthine co-treated with Indomethacin co-treated with bisphenol A] results in decreased expression of PLEKHG4 mRNA (PMID 28628672)
- [INS protein co-treated with Dexamethasone co-treated with 1-Methyl-3-isobutylxanthine co-treated with Indomethacin co-treated with bisphenol A] results in decreased expression of PLIN3 mRNA (PMID 28628672)
- [INS protein co-treated with Dexamethasone co-treated with 1-Methyl-3-isobutylxanthine co-treated with Indomethacin co-treated with bisphenol A] results in decreased expression of PLIN5 mRNA (PMID 28628672)
- [INS protein co-treated with Dexamethasone co-treated with 1-Methyl-3-isobutylxanthine co-treated with Indomethacin co-treated with bisphenol A] results in decreased expression of PLK3 mRNA (PMID 28628672)
- [INS protein co-treated with Dexamethasone co-treated with 1-Methyl-3-isobutylxanthine co-treated with Indomethacin co-treated with bisphenol A] results in decreased expression of PMEL mRNA (PMID 28628672)
- [INS protein co-treated with Dexamethasone co-treated with 1-Methyl-3-isobutylxanthine co-treated with Indomethacin co-treated with bisphenol A] results in decreased expression of PMS1 mRNA (PMID 28628672)
- [INS protein co-treated with Dexamethasone co-treated with 1-Methyl-3-isobutylxanthine co-treated with Indomethacin co-treated with bisphenol A] results in decreased expression of PMS2P5 mRNA (PMID 28628672)
- [INS protein co-treated with Dexamethasone co-treated with 1-Methyl-3-isobutylxanthine co-treated with Indomethacin co-treated with bisphenol A] results in decreased expression of POM121 mRNA (PMID 28628672)
- [INS protein co-treated with Dexamethasone co-treated with 1-Methyl-3-isobutylxanthine co-treated with Indomethacin co-treated with bisphenol A] results in decreased expression of POP1 mRNA (PMID 28628672)
- [INS protein co-treated with Dexamethasone co-treated with 1-Methyl-3-isobutylxanthine co-treated with Indomethacin co-treated with bisphenol A] results in decreased expression of POU2F1 mRNA (PMID 28628672)
- [INS protein co-treated with Dexamethasone co-treated with 1-Methyl-3-isobutylxanthine co-treated with Indomethacin co-treated with bisphenol A] results in decreased expression of POU5F1 mRNA (PMID 28628672)
- [INS protein co-treated with Dexamethasone co-treated with 1-Methyl-3-isobutylxanthine co-treated with Indomethacin co-treated with bisphenol A] results in decreased expression of PPFIBP1 mRNA (PMID 28628672)
- [INS protein co-treated with Dexamethasone co-treated with 1-Methyl-3-isobutylxanthine co-treated with Indomethacin co-treated with bisphenol A] results in decreased expression of PPIAL4A mRNA (PMID 28628672)
- [INS protein co-treated with Dexamethasone co-treated with 1-Methyl-3-isobutylxanthine co-treated with Indomethacin co-treated with bisphenol A] results in decreased expression of PPIA mRNA (PMID 28628672)
- [INS protein co-treated with Dexamethasone co-treated with 1-Methyl-3-isobutylxanthine co-treated with Indomethacin co-treated with bisphenol A] results in decreased expression of PPIEL mRNA (PMID 28628672)
- [INS protein co-treated with Dexamethasone co-treated with 1-Methyl-3-isobutylxanthine co-treated with Indomethacin co-treated with bisphenol A] results in decreased expression of PPP1R15A mRNA (PMID 28628672)
- [INS protein co-treated with Dexamethasone co-treated with 1-Methyl-3-isobutylxanthine co-treated with Indomethacin co-treated with bisphenol A] results in decreased expression of PPY mRNA (PMID 28628672)
- [INS protein co-treated with Dexamethasone co-treated with 1-Methyl-3-isobutylxanthine co-treated with Indomethacin co-treated with bisphenol A] results in decreased expression of PRDM4 mRNA (PMID 28628672)
- [INS protein co-treated with Dexamethasone co-treated with 1-Methyl-3-isobutylxanthine co-treated with Indomethacin co-treated with bisphenol A] results in decreased expression of PREX1 mRNA (PMID 28628672)
- [INS protein co-treated with Dexamethasone co-treated with 1-Methyl-3-isobutylxanthine co-treated with Indomethacin co-treated with bisphenol A] results in decreased expression of PRINS mRNA (PMID 28628672)
- [INS protein co-treated with Dexamethasone co-treated with 1-Methyl-3-isobutylxanthine co-treated with Indomethacin co-treated with bisphenol A] results in decreased expression of PRKDC mRNA (PMID 28628672)
- [INS protein co-treated with Dexamethasone co-treated with 1-Methyl-3-isobutylxanthine co-treated with Indomethacin co-treated with bisphenol A] results in decreased expression of PRPF38B mRNA (PMID 28628672)
- [INS protein co-treated with Dexamethasone co-treated with 1-Methyl-3-isobutylxanthine co-treated with Indomethacin co-treated with bisphenol A] results in decreased expression of PRR7 mRNA (PMID 28628672)
- [INS protein co-treated with Dexamethasone co-treated with 1-Methyl-3-isobutylxanthine co-treated with Indomethacin co-treated with bisphenol A] results in decreased expression of PRRC2C mRNA (PMID 28628672)
- [INS protein co-treated with Dexamethasone co-treated with 1-Methyl-3-isobutylxanthine co-treated with Indomethacin co-treated with bisphenol A] results in decreased expression of PRSS12 mRNA (PMID 28628672)
- [INS protein co-treated with Dexamethasone co-treated with 1-Methyl-3-isobutylxanthine co-treated with Indomethacin co-treated with bisphenol A] results in decreased expression of PRUNE2 mRNA (PMID 28628672)
- [INS protein co-treated with Dexamethasone co-treated with 1-Methyl-3-isobutylxanthine co-treated with Indomethacin co-treated with bisphenol A] results in decreased expression of PTBP2 mRNA (PMID 28628672)
- [INS protein co-treated with Dexamethasone co-treated with 1-Methyl-3-isobutylxanthine co-treated with Indomethacin co-treated with bisphenol A] results in decreased expression of PTGS1 mRNA (PMID 28628672)
- [INS protein co-treated with Dexamethasone co-treated with 1-Methyl-3-isobutylxanthine co-treated with Indomethacin co-treated with bisphenol A] results in decreased expression of PTP4A1 mRNA (PMID 28628672)
- [INS protein co-treated with Dexamethasone co-treated with 1-Methyl-3-isobutylxanthine co-treated with Indomethacin co-treated with bisphenol A] results in decreased expression of PTPN14 mRNA (PMID 28628672)
- [INS protein co-treated with Dexamethasone co-treated with 1-Methyl-3-isobutylxanthine co-treated with Indomethacin co-treated with bisphenol A] results in decreased expression of PUS7 mRNA (PMID 28628672)
- [INS protein co-treated with Dexamethasone co-treated with 1-Methyl-3-isobutylxanthine co-treated with Indomethacin co-treated with bisphenol A] results in decreased expression of RAB3B mRNA (PMID 28628672)
- [INS protein co-treated with Dexamethasone co-treated with 1-Methyl-3-isobutylxanthine co-treated with Indomethacin co-treated with bisphenol A] results in decreased expression of RAMP1 mRNA (PMID 28628672)
- [INS protein co-treated with Dexamethasone co-treated with 1-Methyl-3-isobutylxanthine co-treated with Indomethacin co-treated with bisphenol A] results in decreased expression of RASGRP4 mRNA (PMID 28628672)
- [INS protein co-treated with Dexamethasone co-treated with 1-Methyl-3-isobutylxanthine co-treated with Indomethacin co-treated with bisphenol A] results in decreased expression of RBFA mRNA (PMID 28628672)
- [INS protein co-treated with Dexamethasone co-treated with 1-Methyl-3-isobutylxanthine co-treated with Indomethacin co-treated with bisphenol A] results in decreased expression of RBM25 mRNA (PMID 28628672)
- [INS protein co-treated with Dexamethasone co-treated with 1-Methyl-3-isobutylxanthine co-treated with Indomethacin co-treated with bisphenol A] results in decreased expression of RBM3 mRNA (PMID 28628672)
- [INS protein co-treated with Dexamethasone co-treated with 1-Methyl-3-isobutylxanthine co-treated with Indomethacin co-treated with bisphenol A] results in decreased expression of RC3H1 mRNA (PMID 28628672)
- [INS protein co-treated with Dexamethasone co-treated with 1-Methyl-3-isobutylxanthine co-treated with Indomethacin co-treated with bisphenol A] results in decreased expression of RDH13 mRNA (PMID 28628672)
- [INS protein co-treated with Dexamethasone co-treated with 1-Methyl-3-isobutylxanthine co-treated with Indomethacin co-treated with bisphenol A] results in decreased expression of RETSAT mRNA (PMID 28628672)
- [INS protein co-treated with Dexamethasone co-treated with 1-Methyl-3-isobutylxanthine co-treated with Indomethacin co-treated with bisphenol A] results in decreased expression of RHOC mRNA (PMID 28628672)
- [INS protein co-treated with Dexamethasone co-treated with 1-Methyl-3-isobutylxanthine co-treated with Indomethacin co-treated with bisphenol A] results in decreased expression of RILPL1 mRNA (PMID 28628672)
- [INS protein co-treated with Dexamethasone co-treated with 1-Methyl-3-isobutylxanthine co-treated with Indomethacin co-treated with bisphenol A] results in decreased expression of RPL10A mRNA (PMID 28628672)
- [INS protein co-treated with Dexamethasone co-treated with 1-Methyl-3-isobutylxanthine co-treated with Indomethacin co-treated with bisphenol A] results in decreased expression of RPL13A mRNA (PMID 28628672)
- [INS protein co-treated with Dexamethasone co-treated with 1-Methyl-3-isobutylxanthine co-treated with Indomethacin co-treated with bisphenol A] results in decreased expression of RPL13 mRNA (PMID 28628672)
- [INS protein co-treated with Dexamethasone co-treated with 1-Methyl-3-isobutylxanthine co-treated with Indomethacin co-treated with bisphenol A] results in decreased expression of RPL15P11 mRNA (PMID 28628672)
- [INS protein co-treated with Dexamethasone co-treated with 1-Methyl-3-isobutylxanthine co-treated with Indomethacin co-treated with bisphenol A] results in decreased expression of RPL17P33 mRNA (PMID 28628672)
- [INS protein co-treated with Dexamethasone co-treated with 1-Methyl-3-isobutylxanthine co-treated with Indomethacin co-treated with bisphenol A] results in decreased expression of RPL17P50 mRNA (PMID 28628672)
- [INS protein co-treated with Dexamethasone co-treated with 1-Methyl-3-isobutylxanthine co-treated with Indomethacin co-treated with bisphenol A] results in decreased expression of RPL21 mRNA (PMID 28628672)
- [INS protein co-treated with Dexamethasone co-treated with 1-Methyl-3-isobutylxanthine co-treated with Indomethacin co-treated with bisphenol A] results in decreased expression of RPL21P62 mRNA (PMID 28628672)
- [INS protein co-treated with Dexamethasone co-treated with 1-Methyl-3-isobutylxanthine co-treated with Indomethacin co-treated with bisphenol A] results in decreased expression of RPL22L1 mRNA (PMID 28628672)
- [INS protein co-treated with Dexamethasone co-treated with 1-Methyl-3-isobutylxanthine co-treated with Indomethacin co-treated with bisphenol A] results in decreased expression of RPL23AP32 mRNA (PMID 28628672)
- [INS protein co-treated with Dexamethasone co-treated with 1-Methyl-3-isobutylxanthine co-treated with Indomethacin co-treated with bisphenol A] results in decreased expression of RPL26P11 mRNA (PMID 28628672)
- [INS protein co-treated with Dexamethasone co-treated with 1-Methyl-3-isobutylxanthine co-treated with Indomethacin co-treated with bisphenol A] results in decreased expression of RPL7AP36 mRNA (PMID 28628672)
- [INS protein co-treated with Dexamethasone co-treated with 1-Methyl-3-isobutylxanthine co-treated with Indomethacin co-treated with bisphenol A] results in decreased expression of RPLP0 mRNA (PMID 28628672)
- [INS protein co-treated with Dexamethasone co-treated with 1-Methyl-3-isobutylxanthine co-treated with Indomethacin co-treated with bisphenol A] results in decreased expression of RPS18 mRNA (PMID 28628672)
- [INS protein co-treated with Dexamethasone co-treated with 1-Methyl-3-isobutylxanthine co-treated with Indomethacin co-treated with bisphenol A] results in decreased expression of RPS21 mRNA (PMID 28628672)
- [INS protein co-treated with Dexamethasone co-treated with 1-Methyl-3-isobutylxanthine co-treated with Indomethacin co-treated with bisphenol A] results in decreased expression of RPS27AP17 mRNA (PMID 28628672)
- [INS protein co-treated with Dexamethasone co-treated with 1-Methyl-3-isobutylxanthine co-treated with Indomethacin co-treated with bisphenol A] results in decreased expression of RPS27 mRNA (PMID 28628672)
- [INS protein co-treated with Dexamethasone co-treated with 1-Methyl-3-isobutylxanthine co-treated with Indomethacin co-treated with bisphenol A] results in decreased expression of RPS2 mRNA (PMID 28628672)
- [INS protein co-treated with Dexamethasone co-treated with 1-Methyl-3-isobutylxanthine co-treated with Indomethacin co-treated with bisphenol A] results in decreased expression of RPS2P18 mRNA (PMID 28628672)
- [INS protein co-treated with Dexamethasone co-treated with 1-Methyl-3-isobutylxanthine co-treated with Indomethacin co-treated with bisphenol A] results in decreased expression of RPS2P28 mRNA (PMID 28628672)
- [INS protein co-treated with Dexamethasone co-treated with 1-Methyl-3-isobutylxanthine co-treated with Indomethacin co-treated with bisphenol A] results in decreased expression of RPS2P32 mRNA (PMID 28628672)
- [INS protein co-treated with Dexamethasone co-treated with 1-Methyl-3-isobutylxanthine co-treated with Indomethacin co-treated with bisphenol A] results in decreased expression of RPS3 mRNA (PMID 28628672)
- [INS protein co-treated with Dexamethasone co-treated with 1-Methyl-3-isobutylxanthine co-treated with Indomethacin co-treated with bisphenol A] results in decreased expression of RPS6 mRNA (PMID 28628672)
- [INS protein co-treated with Dexamethasone co-treated with 1-Methyl-3-isobutylxanthine co-treated with Indomethacin co-treated with bisphenol A] results in decreased expression of RPS7P5 mRNA (PMID 28628672)
- [INS protein co-treated with Dexamethasone co-treated with 1-Methyl-3-isobutylxanthine co-treated with Indomethacin co-treated with bisphenol A] results in decreased expression of RPS8 mRNA (PMID 28628672)
- [INS protein co-treated with Dexamethasone co-treated with 1-Methyl-3-isobutylxanthine co-treated with Indomethacin co-treated with bisphenol A] results in decreased expression of RPSA mRNA (PMID 28628672)
- [INS protein co-treated with Dexamethasone co-treated with 1-Methyl-3-isobutylxanthine co-treated with Indomethacin co-treated with bisphenol A] results in decreased expression of RPSAP47 mRNA (PMID 28628672)
- [INS protein co-treated with Dexamethasone co-treated with 1-Methyl-3-isobutylxanthine co-treated with Indomethacin co-treated with bisphenol A] results in decreased expression of RPSAP52 mRNA (PMID 28628672)
- [INS protein co-treated with Dexamethasone co-treated with 1-Methyl-3-isobutylxanthine co-treated with Indomethacin co-treated with bisphenol A] results in decreased expression of RRP12 mRNA (PMID 28628672)
- [INS protein co-treated with Dexamethasone co-treated with 1-Methyl-3-isobutylxanthine co-treated with Indomethacin co-treated with bisphenol A] results in decreased expression of S100B mRNA (PMID 28628672)
- [INS protein co-treated with Dexamethasone co-treated with 1-Methyl-3-isobutylxanthine co-treated with Indomethacin co-treated with bisphenol A] results in decreased expression of SACS mRNA (PMID 28628672)
- [INS protein co-treated with Dexamethasone co-treated with 1-Methyl-3-isobutylxanthine co-treated with Indomethacin co-treated with bisphenol A] results in decreased expression of SCARA3 mRNA (PMID 28628672)
- [INS protein co-treated with Dexamethasone co-treated with 1-Methyl-3-isobutylxanthine co-treated with Indomethacin co-treated with bisphenol A] results in decreased expression of SCN8A mRNA (PMID 28628672)
- [INS protein co-treated with Dexamethasone co-treated with 1-Methyl-3-isobutylxanthine co-treated with Indomethacin co-treated with bisphenol A] results in decreased expression of SCRN2 mRNA (PMID 28628672)
- [INS protein co-treated with Dexamethasone co-treated with 1-Methyl-3-isobutylxanthine co-treated with Indomethacin co-treated with bisphenol A] results in decreased expression of SEC16B mRNA (PMID 28628672)
- [INS protein co-treated with Dexamethasone co-treated with 1-Methyl-3-isobutylxanthine co-treated with Indomethacin co-treated with bisphenol A] results in decreased expression of SEPN1 mRNA (PMID 28628672)
- [INS protein co-treated with Dexamethasone co-treated with 1-Methyl-3-isobutylxanthine co-treated with Indomethacin co-treated with bisphenol A] results in decreased expression of SEPW1 mRNA (PMID 28628672)
- [INS protein co-treated with Dexamethasone co-treated with 1-Methyl-3-isobutylxanthine co-treated with Indomethacin co-treated with bisphenol A] results in decreased expression of SERPINE2 mRNA (PMID 28628672)
- [INS protein co-treated with Dexamethasone co-treated with 1-Methyl-3-isobutylxanthine co-treated with Indomethacin co-treated with bisphenol A] results in decreased expression of SET mRNA (PMID 28628672)
- [INS protein co-treated with Dexamethasone co-treated with 1-Methyl-3-isobutylxanthine co-treated with Indomethacin co-treated with bisphenol A] results in decreased expression of SF1 mRNA (PMID 28628672)
- [INS protein co-treated with Dexamethasone co-treated with 1-Methyl-3-isobutylxanthine co-treated with Indomethacin co-treated with bisphenol A] results in decreased expression of SFMBT1 mRNA (PMID 28628672)
- [INS protein co-treated with Dexamethasone co-treated with 1-Methyl-3-isobutylxanthine co-treated with Indomethacin co-treated with bisphenol A] results in decreased expression of SFSWAP mRNA (PMID 28628672)
- [INS protein co-treated with Dexamethasone co-treated with 1-Methyl-3-isobutylxanthine co-treated with Indomethacin co-treated with bisphenol A] results in decreased expression of SH3KBP1 mRNA (PMID 28628672)
- [INS protein co-treated with Dexamethasone co-treated with 1-Methyl-3-isobutylxanthine co-treated with Indomethacin co-treated with bisphenol A] results in decreased expression of SH3PXD2A mRNA (PMID 28628672)
- [INS protein co-treated with Dexamethasone co-treated with 1-Methyl-3-isobutylxanthine co-treated with Indomethacin co-treated with bisphenol A] results in decreased expression of SHCBP1 mRNA (PMID 28628672)
- [INS protein co-treated with Dexamethasone co-treated with 1-Methyl-3-isobutylxanthine co-treated with Indomethacin co-treated with bisphenol A] results in decreased expression of SHPRH mRNA (PMID 28628672)
- [INS protein co-treated with Dexamethasone co-treated with 1-Methyl-3-isobutylxanthine co-treated with Indomethacin co-treated with bisphenol A] results in decreased expression of SLC20A1 mRNA (PMID 28628672)
- [INS protein co-treated with Dexamethasone co-treated with 1-Methyl-3-isobutylxanthine co-treated with Indomethacin co-treated with bisphenol A] results in decreased expression of SLC35E4 mRNA (PMID 28628672)
- [INS protein co-treated with Dexamethasone co-treated with 1-Methyl-3-isobutylxanthine co-treated with Indomethacin co-treated with bisphenol A] results in decreased expression of SLC38A1 mRNA (PMID 28628672)
- [INS protein co-treated with Dexamethasone co-treated with 1-Methyl-3-isobutylxanthine co-treated with Indomethacin co-treated with bisphenol A] results in decreased expression of SLC38A5 mRNA (PMID 28628672)
- [INS protein co-treated with Dexamethasone co-treated with 1-Methyl-3-isobutylxanthine co-treated with Indomethacin co-treated with bisphenol A] results in decreased expression of SLC38A7 mRNA (PMID 28628672)
- [INS protein co-treated with Dexamethasone co-treated with 1-Methyl-3-isobutylxanthine co-treated with Indomethacin co-treated with bisphenol A] results in decreased expression of SLC4A7 mRNA (PMID 28628672)
- [INS protein co-treated with Dexamethasone co-treated with 1-Methyl-3-isobutylxanthine co-treated with Indomethacin co-treated with bisphenol A] results in decreased expression of SLTM mRNA (PMID 28628672)
- [INS protein co-treated with Dexamethasone co-treated with 1-Methyl-3-isobutylxanthine co-treated with Indomethacin co-treated with bisphenol A] results in decreased expression of SMG1 mRNA (PMID 28628672)
- [INS protein co-treated with Dexamethasone co-treated with 1-Methyl-3-isobutylxanthine co-treated with Indomethacin co-treated with bisphenol A] results in decreased expression of SMS mRNA (PMID 28628672)
- [INS protein co-treated with Dexamethasone co-treated with 1-Methyl-3-isobutylxanthine co-treated with Indomethacin co-treated with bisphenol A] results in decreased expression of SNAPC4 mRNA (PMID 28628672)
- [INS protein co-treated with Dexamethasone co-treated with 1-Methyl-3-isobutylxanthine co-treated with Indomethacin co-treated with bisphenol A] results in decreased expression of SNHG1 mRNA (PMID 28628672)
- [INS protein co-treated with Dexamethasone co-treated with 1-Methyl-3-isobutylxanthine co-treated with Indomethacin co-treated with bisphenol A] results in decreased expression of SNHG7 mRNA (PMID 28628672)
- [INS protein co-treated with Dexamethasone co-treated with 1-Methyl-3-isobutylxanthine co-treated with Indomethacin co-treated with bisphenol A] results in decreased expression of SOCS5 mRNA (PMID 28628672)
- [INS protein co-treated with Dexamethasone co-treated with 1-Methyl-3-isobutylxanthine co-treated with Indomethacin co-treated with bisphenol A] results in decreased expression of SORD mRNA (PMID 28628672)
- [INS protein co-treated with Dexamethasone co-treated with 1-Methyl-3-isobutylxanthine co-treated with Indomethacin co-treated with bisphenol A] results in decreased expression of SPEM2 mRNA (PMID 28628672)
- [INS protein co-treated with Dexamethasone co-treated with 1-Methyl-3-isobutylxanthine co-treated with Indomethacin co-treated with bisphenol A] results in decreased expression of SPNS1 mRNA (PMID 28628672)
- [INS protein co-treated with Dexamethasone co-treated with 1-Methyl-3-isobutylxanthine co-treated with Indomethacin co-treated with bisphenol A] results in decreased expression of SPOCD1 mRNA (PMID 28628672)
- [INS protein co-treated with Dexamethasone co-treated with 1-Methyl-3-isobutylxanthine co-treated with Indomethacin co-treated with bisphenol A] results in decreased expression of SQSTM1 mRNA (PMID 28628672)
- [INS protein co-treated with Dexamethasone co-treated with 1-Methyl-3-isobutylxanthine co-treated with Indomethacin co-treated with bisphenol A] results in decreased expression of SRSF11 mRNA (PMID 28628672)
- [INS protein co-treated with Dexamethasone co-treated with 1-Methyl-3-isobutylxanthine co-treated with Indomethacin co-treated with bisphenol A] results in decreased expression of SRSF5 mRNA (PMID 28628672)
- [INS protein co-treated with Dexamethasone co-treated with 1-Methyl-3-isobutylxanthine co-treated with Indomethacin co-treated with bisphenol A] results in decreased expression of SRXN1 mRNA (PMID 28628672)
- [INS protein co-treated with Dexamethasone co-treated with 1-Methyl-3-isobutylxanthine co-treated with Indomethacin co-treated with bisphenol A] results in decreased expression of SS18L1 mRNA (PMID 28628672)
- [INS protein co-treated with Dexamethasone co-treated with 1-Methyl-3-isobutylxanthine co-treated with Indomethacin co-treated with bisphenol A] results in decreased expression of SSTR1 mRNA (PMID 28628672)
